Automatic matches of the figure's words to Mus musculus gene names (unchecked): C2, te, T2, oh

Caption: Proposed biosynthetic pathway for antimycins. The antimycin biosynthetic pathway is described in detail in the text. C = condensation; A, adenylation; T, thiolation; KR, ketoreduction; KS, ketosynthase; AT, acyltransferase; ACP, acyl carrier protein; TE, thioesterase; *AntP is a pathway-specific kynureninase that is encoded by L- and I-form ant gene clusters.
Paper: The regulation and biosynthesis of antimycins. Ryan F Seipke, et al. Beilstein J Org Chem. 2013;9:2556-2563. PMC3869250, F3
Pathway figure: Proposed biosynthetic pathway for antimycins
